Aars2 (MGI:MGI:2681839)
GO-CAM causal activity model. Organism: Mus musculus.

Other statements:
- Aars2 (located in mitochondrion) [high throughput direct assay: PMID 18614015]